Olfr1322 (MGI:MGI:3031156)
Organism: Mus musculus
Type: Gene Ontology causal activity model

Annotated activities:
- Or11n2 acts causally upstream of or within G protein-coupled receptor signaling pathway [sequence alignment: PMID 14611657]
- Or11n2 acts causally upstream of or within sensory perception of smell [sequence alignment: PMID 14611657]
- Or11n2 has olfactory receptor activity [sequence alignment: PMID 14611657]
Other statements:
- Or11n2 (located in membrane) [sequence alignment: PMID 14611657]